Participants:
- Co(2+) [cobalt(2+)] (inside): CHEBI:48828; formula Co, charge 2; SMILES [Co+2]
- Co(2+) [cobalt(2+)] (outside): CHEBI:48828; formula Co, charge 2; SMILES [Co+2]
Reaction SMILES (left to right): [Co+2]>>[Co+2]
Status: approved, transport across a membrane, chemically balanced.

Enzymes curated in Swiss-Prot (12 proteins, 11 organisms):
- Escherichia coli (strain K12): zupT, Zinc transporter ZupT (P0A8H3; experimental; PMID:15716430, PMID:20225068); corA, Magnesium transport protein CorA (P0ABI4; curator inference; PMID:780341)
- Helicobacter pylori (strain ATCC 700392 / 26695) (Campylobacter pylori): corA, Magnesium transport protein CorA (O25901; experimental; PMID:12065537)
- Mus musculus (Mouse): Slc41a2, Solute carrier family 41 member 2 (Q8BYR8; experimental; PMID:15809054)
- Pseudomonas aeruginosa (strain ATCC 15692 / DSM 22644 / CIP 104116 / JCM 14847 / LMG 12228 / 1C / PRS 101 / PAO1): cmaX, Divalent cation transporter CmaX (Q9ZIH2; experimental; PMID:34175341)
- Saccharomyces cerevisiae (strain ATCC 204508 / S288c) (Baker's yeast): PHO84, Inorganic phosphate transporter PHO84 (P25297; physiological direction right-to-left; experimental; PMID:12923174)
- Salmonella typhimurium (strain LT2 / SGSC1412 / ATCC 700720): corA, Magnesium transport protein CorA (P0A2R8; experimental; PMID:2670893, PMID:3536881)
- Thermotoga maritima (strain ATCC 43589 / DSM 3109 / JCM 10099 / NBRC 100826 / MSB8): corA, Cobalt/magnesium transport protein CorA (Q9WZ31; experimental; PMID:21454699, PMID:23091000, PMID:23425532)
- Gallus gallus (Chicken): SLC41A2, Solute carrier family 41 member 2 (Q5ZHX6; by similarity)
- Homo sapiens (Human): SLC41A2, Solute carrier family 41 member 2 (Q96JW4; by similarity)
- Macaca fascicularis (Crab-eating macaque) (Cynomolgus monkey): SLC41A2, Solute carrier family 41 member 2 (Q4R335; by similarity)
- Xenopus laevis (African clawed frog): slc41a2, Solute carrier family 41 member 2 (Q6DFC0; by similarity)

Literature: PMID:15716430, PMID:20225068

These participants make up RHEA:28578: Co(2+)(in) = Co(2+)(out)
Cross-references: EcoCyc TRANS-RXN-141A; MetaCyc TRANS-RXN-141A
